Candidate Homo sapiens genes, from OCR of the figure and alias matching: PRMT1, MDM2, PTMS

Caption: Examples of PTM-mediated biological processes. (A) Arginine methylation-mediated Smad signaling pathway. (B) p53 interaction with the CBP/p300 complex through methylation and acetylation exchange after DNA damage. P53 is subsequently stabilized and transactivates pro-apoptotic genes. The lower portion of panel B represents a protein-mediated histone crosstalk between methylation and acetylation, leading to chromatin remodeling favorable to transcriptional activation. (C) PTM-mediated cellular trafficking of RAS.
Paper: Mass Spectrometry-Based Detection and Assignment of Protein Posttranslational Modifications. Sophia Doll, et al. ACS Chem Biol. 2015 Jan 16;10(1):63-71. PMC4301092, F2
Pathway figure: Examples of PTM-mediated biological processes
